Reaction: CMP + GM1 = CMP-N-acetyl-beta-neuraminate + a ganglioside GA1 (d18:1(4E))
Not balanced or not checked.

The same reaction in each source database:
- ModelSEED: CMP-N-acetylneuraminate + CPD-19631 = CMP + H+ + GM1

Names: CMP-N-acetylneuraminate:alpha-N-acetylneuraminyl-2,3-beta-D-galactoside alpha-2,8-N-acetylneuraminyltransferase; CMP-N-acetylneuraminate:alpha-N-acetylneuraminyl-2,3-beta-D-; R04647; galactoside alpha-2,8-N-acetylneuraminyltransferase
EC numbers: 2.4.99.9 (Transferred entry: 2.4.3.9)
Source identifiers: ModelSEED rxn06757
MetaNetX MNXR148873
